RHEA:10148: blasticidin-S deaminase

Enzyme classification: EC 3.5.4.23, blasticidin-S deaminase
Equation: blasticidin S + H2O + H(+) = deaminohydroxyblasticidin S + NH4(+)
Left side:
- blasticidin S [blasticidin S(1+)]: CHEBI:57289; formula C17H27N8O5, charge 1; SMILES CN(CC[C@H]([NH3+])CC(=O)N[C@H]1C=C[C@H](n2ccc(N)nc2=O)O[C@@H]1C(=O)[O-])C(N)=[NH2+]
- H2O [water]: CHEBI:15377; formula H2O, charge 0; SMILES O
- H(+) [hydron]: CHEBI:15378; formula H, charge 1; SMILES [H+]
Right side:
- deaminohydroxyblasticidin S [deaminohydroxyblasticidin S(1+)]: CHEBI:57697; formula C17H26N7O6, charge 1; SMILES CN(CCC([NH3+])CC(=O)N[C@H]1C=C[C@H](n2ccc(=O)[nH]c2=O)O[C@@H]1C(=O)[O-])C(N)=[NH2+]
- NH4(+) [ammonium]: CHEBI:28938; formula H4N, charge 1; SMILES [NH4+]
Reaction SMILES (left to right): [H][C@]1(N2C=CC(N)=NC2=O)C=C[C@H](NC(=O)C[C@@H]([NH3+])CCN(C)C(N)=[NH2+])[C@@]([H])(C(=O)[O-])O1.[H]O[H].[H+]>>CN(CCC([NH3+])CC(=O)N[C@H]1C=C[C@H](N2C=CC(=O)NC2=O)O[C@@H]1C(=O)[O-])C(N)=[NH2+].[H][N+]([H])([H])[H]
Status: approved, chemically balanced.
Gene Ontology function: GO:0047711 blasticidin-S deaminase activity
Cross-references: MetaCyc BLASTICIDIN-S-DEAMINASE-RXN; KEGG R03800

Enzymes curated in Swiss-Prot (4 proteins, 4 organisms):
- Aspergillus terreus: bsd, Blasticidin-S deaminase (P0C2P0)
- Aspergillus terreus (strain NIH 2624 / FGSC A1156): bsd, Blasticidin-S deaminase (P0C2P1)
- Bacillus cereus: bsr, Blasticidin-S deaminase (P33967)
- Coccidioides immitis (strain RS) (Valley fever fungus): CIMG_08654, Blasticidin-S deaminase (P0CI02)

Literature: PMID:10833262
